# BDKRB2
Organism: Homo sapiens
Identifier: P30411
Protein name: B2 bradykinin receptor

Regulation collected from pathway and interaction resources:
KNG1 (Kininogen-1) activates BDKRB2 [CellCall, CellChatDB, CellPhoneDB, CellTalkDB, Fantom5, Guide2Pharma, HINT, HPMR, KEGG, Ramilowski2015, SIGNOR, STRING, Wang, connectomeDB2020, iTALK, scConnect; PMID 8063797, 8302267, 9203620, 34518695, 35132089, 28966616]
ACE (Angiotensin-converting enzyme) acts on BDKRB2 [CellTalkDB, EMBRACE, Fantom5, HPRD, Lit-BM-17, Ramilowski2015, connectomeDB2020, iTALK; PMID 10748135, 17077303]
SRC (Proto-oncogene tyrosine-protein kinase Src) activates BDKRB2 [HPRD, PhosphoSite, SIGNOR, iPTMnet, phosphoELM; PMID 10085087, 16226010]
GRK1 (Rhodopsin kinase GRK1) acts on BDKRB2 [Kinexus; PMID 11517230]
GRK2 (G protein-coupled receptor kinase 2) inhibits BDKRB2 [HPRD, HPRD-phos, PhosphoPoint, PhosphoSite, SIGNOR, iPTMnet, phosphoELM; PMID 11517230]
GRK3 (G protein-coupled receptor kinase 3) inhibits BDKRB2 [HPRD, HPRD-phos, PhosphoPoint, PhosphoSite, SIGNOR, iPTMnet, phosphoELM; PMID 11517230]
GRK4 (G protein-coupled receptor kinase 4) inhibits BDKRB2 [HPRD, HPRD-phos, PhosphoPoint, PhosphoSite, SIGNOR, iPTMnet, phosphoELM; PMID 11517230]
GRK5 (G protein-coupled receptor kinase 5) inhibits BDKRB2 [HPRD, HPRD-phos, PhosphoPoint, PhosphoSite, SIGNOR, iPTMnet, phosphoELM; PMID 11517230]
GRK6 (G protein-coupled receptor kinase 6) inhibits BDKRB2 [HPRD, HPRD-phos, PhosphoPoint, PhosphoSite, SIGNOR, dbPTM, iPTMnet, phosphoELM; PMID 11517230]
PRKCA (Protein kinase C alpha type) acts on BDKRB2 [HPRD, Kinexus, PhosphoSite, iPTMnet, phosphoELM; PMID 11517230]
PRKCB (Protein kinase C beta type) acts on BDKRB2 [HPRD, NetworKIN, PhosphoSite, phosphoELM; PMID 17570479]
PRKCD (Protein kinase C delta type) inhibits BDKRB2 [HPRD, HPRD-phos, PhosphoPoint, PhosphoSite, SIGNOR, iPTMnet, phosphoELM; PMID 11517230]
TP53 (Cellular tumor antigen p53) activates BDKRB2 [SPIKE, Wang; PMID 18431400]
Signalling regulators without a cited paper, each acts on BDKRB2: A0A0S2Z3I6, L0R4T6 [iPTMnet]; PRKCE, PRKCG [HPRD, PhosphoSite, phosphoELM]
Signalling regulators without a cited paper, each activates BDKRB2: CALR, CPM, CREBBP, EP300, TP63 [Wang]; HK1, KLK1, KLK6 [KEGG]
TP53 (Cellular tumor antigen p53) induces transcription of BDKRB2 [DoRothEA-reviews, ExTRI, TRRUST, DoRothEA confidence A; PMID 10748162, 15632413]
AR (Androgen receptor) regulates transcription of BDKRB2 [HTRIdb; PMID 20610535]
CREB1 (Cyclic AMP-responsive element-binding protein 1) induces transcription of BDKRB2 [ExTRI, NTNU.Curated, TRRUST, DoRothEA confidence D; PMID 15632413]
HIF1A (Hypoxia-inducible factor 1-alpha) regulates transcription of BDKRB2 [HTRIdb; PMID 19828020]
IRX1 (Iroquois-class homeodomain protein IRX-1) represses transcription of BDKRB2 [GOA, SIGNOR; PMID 20440264]
KLF4 (Krueppel-like factor 4) induces transcription of BDKRB2 [ExTRI, NTNU.Curated, TRRUST, DoRothEA confidence D; PMID 15632413]
hsa-miR-129 targets the mRNA of BDKRB2 [miRTarBase; PMID 25008064]
Small molecules without a cited paper, each acts on BDKRB2: 448537 [CancerDrugsDB]
Phosphorylation at Tyr177 by SRC [KEA, PhosphoSite, SIGNOR, phosphoELM; PMID 16226010]
Phosphorylation at Tyr347 by SRC [HPRD, KEA, PhosphoSite, SIGNOR, phosphoELM; PMID 10085087, 16226010]
Phosphorylation at Ser366 by GRK4 [HPRD, KEA, PhosphoSite, SIGNOR, phosphoELM; PMID 11517230]; GRK6 [HPRD, KEA, PhosphoSite, SIGNOR, phosphoELM; PMID 11517230]; GRK3 [HPRD, KEA, PhosphoSite, SIGNOR, phosphoELM; PMID 11517230]; GRK2 [HPRD, KEA, PhosphoSite, SIGNOR, phosphoELM; PMID 11517230]; GRK5 [HPRD, KEA, PhosphoSite, SIGNOR, phosphoELM; PMID 11517230]; GRK1 [KEA; PMID 11517230]
Phosphorylation at Ser373 by GRK4 [HPRD, KEA, PhosphoSite, SIGNOR, phosphoELM; PMID 11517230]; PRKCA [HPRD, KEA, PhosphoSite, phosphoELM; PMID 11517230]; GRK6 [HPRD, KEA, PhosphoSite, SIGNOR, dbPTM, phosphoELM; PMID 11517230]; GRK3 [HPRD, KEA, PhosphoSite, SIGNOR, phosphoELM; PMID 11517230]; GRK2 [HPRD, KEA, PhosphoSite, SIGNOR, phosphoELM; PMID 11517230]; GRK5 [HPRD, KEA, PhosphoSite, SIGNOR, phosphoELM; PMID 11517230]; PRKCD [HPRD, KEA, PhosphoSite, SIGNOR, phosphoELM; PMID 11517230]; GRK1 [KEA; PMID 11517230]; PRKCB [HPRD, PhosphoSite, phosphoELM]; PRKCG [HPRD, PhosphoSite, phosphoELM]; PRKCE [HPRD, PhosphoSite, phosphoELM]
Phosphorylation at Ser375 by GRK4 [HPRD, KEA, PhosphoSite, SIGNOR, phosphoELM; PMID 11517230]; GRK6 [HPRD, KEA, PhosphoSite, SIGNOR, dbPTM, phosphoELM; PMID 11517230]; GRK3 [HPRD, KEA, PhosphoSite, SIGNOR, phosphoELM; PMID 11517230]; GRK2 [HPRD, KEA, PhosphoSite, SIGNOR, phosphoELM; PMID 11517230]; GRK5 [HPRD, KEA, PhosphoSite, SIGNOR, phosphoELM; PMID 11517230]; GRK1 [KEA; PMID 11517230]
Binding partners, no direction known: AGTR1 [BioGRID, HPRD; PMID 10993080]

Intercellular roles and location: cell surface, extracellular, intracellular, plasma membrane, plasma membrane transmembrane, receptor, transmembrane